# iron-hydrogenase subunit alpha
KEGG ortholog K17997
Symbol: hydA
EC: 1.12.1.4

Functional classification
* KEGG Orthology (KO) > Not Included in Pathway or Brite > Unclassified: metabolism > Enzymes with EC numbers
* Enzymes > 1. Oxidoreductases > 1.12  Acting on hydrogen as donor > 1.12.1  With NAD+ or NADP+ as acceptor > 1.12.1.4  hydrogenase (NAD+, ferredoxin)

References
* Verhagen MF et al. The hyperthermophilic bacterium, Thermotoga maritima, contains an unusually complex iron-hydrogenase: amino acid sequence analyses versus biochemical characterization. Biochim Biophys Acta 1412:212-29 (1999) doi:10.1016/S0005-2728(99)00062-6
